Polygonum cuspidatum root
KEGG drug D09130

Properties:
- Source: Polygonum cuspidatum

Efficacy:
- Antitussive, Hemostatic, Sedative

Classification:
- Risk category of Japanese OTC drugs > Designated second-class OTC drugs > Crude drugs > Polygonum cuspidatum root
- Risk category of Japanese OTC drugs > Second-class OTC drugs > Crude drugs > Polygonum cuspidatum root
- Crude drugs > Dicot plants: others > Polygonaceae (buckwheat family)

Comment:
- Polygonaceae (buckwheat family) Polygonum cuspidatum root

Cross-references:
- PubChem: 96025810
